MNXR123774: reaction in the MetaNetX namespace

Reaction: H(+) (MNXM1) + 4,5-epoxy-17R-hydroxy-docosahexaenoate (MNXM37135) + H2O (WATER) = aspirin-triggered resolvin D3 (MNXM42905)
Mass and charge balanced.
Compounds:
- H(+) (MNXM1; mnx:PROTON), H, charge 1, SMILES [H+]
- 4,5-epoxy-17R-hydroxy-docosahexaenoate (MNXM37135; metacycM:CPD66-73), C22H29O4, charge -1, SMILES CC/C=C\C[C@@H](O)/C=C/C=C\C/C=C\C=C\C=C\C1OC1CCC(=O)[O-]
- H2O (WATER; mnx:WATER), H2O, charge 0, SMILES [H]O[H]
- aspirin-triggered resolvin D3 (MNXM42905; chebi:138615), C22H32O5, charge 0, SMILES CC/C=C\C[C@@H](O)/C=C/C=C\C[C@@H](O)/C=C/C=C/C=C\[C@@H](O)CCC(=O)O
EC numbers: 3.3.2

The same reaction in each source database:
- MetaCyc RXN66-505: 4,5-epoxy-17R-hydroxy-docosahexaenoate + H2O => aspirin triggered resolvin D3
- ModelSEED rxn45292: H2O + 4,5-epoxy-17R-hydroxy-6E,8E,10Z,13Z,15E19Z-docosahexaenoate = (4S,5Z,7E,9E,13Z,15E,17R,19Z)-4,11,17-trihydroxydocosa-5,7,9,13,15,19-hexaenoate
